MNXR120687: reaction in the MetaNetX namespace

Reaction: FADH2 (MNXM1105762) + (2S,3R)-2-[(2-aminophenyl)amino]-3-carboxy-3-hydroxypropanoate (MNXM163958) + 4 H(+) (MNXM1) = FAD (MNXM1364149) + (R)-beta-hydroxy-L-kynurenine (MNXM163628) + H2O (WATER)
Mass and charge balanced.
Compounds:
- FADH2 (MNXM1105762; chebi:58307), C27H33N9O15P2, charge -2, SMILES CC1=CC2=C(C=C1C)N(C[C@H](O)[C@H](O)[C@H](O)COP(=O)([O-])OP(=O)([O-])OC[C@H]1O[C@@H](N3C=NC4=C3N=CN=C4N)[C@H](O)[C@@H]1O)C1=C(N2)C(=O)NC(=O)N1
- (2S,3R)-2-[(2-aminophenyl)amino]-3-carboxy-3-hydroxypropanoate (MNXM163958; metacycM:CPD-18537), C10H10N2O5, charge -2, SMILES NC1=C(N[C@H](C(=O)[O-])[C@@H](O)C(=O)[O-])C=CC=C1
- H(+) (MNXM1; mnx:PROTON), H, charge 1, SMILES [H+]
- FAD (MNXM1364149; chebi:57692), C27H33N9O15P2, charge 0, SMILES CC1=CC2=C(C=C1C)N(C[C@H](O)[C@H](O)[C@H](O)COP(=O)(O)OP(=O)(O)OC[C@H]1O[C@@H](N3C=NC4=C3N=CN=C4N)[C@H](O)[C@@H]1O)C1=NC(=O)NC(=O)C1=N2
- (R)-beta-hydroxy-L-kynurenine (MNXM163628; metacycM:CPD-18532), C10H12N2O4, charge 0, SMILES NC1=C(C(=O)[C@H](O)[C@H]([NH3+])C(=O)[O-])C=CC=C1
- H2O (WATER; mnx:WATER), H2O, charge 0, SMILES [H]O[H]
EC numbers: 2.6.99; 2.6.99.-

The same reaction in each source database:
- MetaCyc RXN-17144: (R)-beta-hydroxy-L-kynurenine + H2O + FAD => (2S,3R)-2-[(2-aminophenyl)amino]-3-carboxy-3-hydroxypropanoate + FADH2 + H+
- ModelSEED rxn47935: H2O + FAD + (2S,3R)-4-(2-aminophenyl)-2-amino-3-hydroxy-4-oxobutanoate = 2 H+ + FADH2 + (2S,3R)-2-[(2-aminophenyl)amino]-3-carboxy-3-hydroxypropanoate
